potassium perchlorate
organism not stated, Comparative Toxicogenomics Database, MeSH C009006

Potassium perchlorate results in decreased activity of protein:
- SLC5A5 (PMID 17611400)
